Receptor: AT5G67130
Organism: Arabidopsis thaliana

Ligands in cell-cell communication lists:
- PAP7 (Purple acid phosphatase 7): listed by PlantPhoneDB; from IntAct